MNXR185941: reaction in the MetaNetX namespace

Reaction: Long-chain aldehyde + formyl-CoA = a (R)-2-hydroxy even numbered straight chain 2,3,4-saturated fatty acyl CoA
Not balanced or not checked.

The same reaction in each source database:
- ModelSEED rxn44797: R2-2OH-Straight-Chain-234-Sat-FA-CoA = Formyl-CoA + Long-chain aldehyde
